ZNF765: pathway-derived functional interactions
Reactome functional interaction network. Organism: Homo sapiens.

ZNF765 is acted on by [expression control] ELF1.